Caption: In the amyloid-β (Aβ)-independent pathway (pink box), a deficient PDGF-BB/PDGFRβ signaling leads to pericyte dysfunction and/or degeneration resulting in microvascular and cerebral blood flow (CBF) reductions and oligemia (brain hypoperfusion), from one hand, and blood-brain barrier (BBB) breakdown with accumulation of blood-derived toxic products in the brain, from the other. BBB breakdown leads to capillary edema contributing to capillary hypoperfusion and hypoxia. In the Aβ- pathway (purple box), oligemia leads to increased Aβ production, whereas BBB breakdown and deficient PDGFRβ signaling can both lead to faulty Aβ clearance, which in turn promotes Aβ accumulation in the brain. Synergistic action of Aβ-independent and Aβ pathway lead to accelerated tau hyperphosphorylation, formation of neurofibrillary tangles, synaptic dysfunction and loss, and neuronal degeneration, which altogether promotes behavioral deficits and dementia (blue box).
Paper: Pericytes of the neurovascular unit: Key functions and signaling pathways. Melanie D. Sweeney, et al. Nat Neurosci. ;19(6):771-783. PMC5745011, F3
Pathway figure: Pericytes of the neurovascular unit: Key functions and signaling pathways
